One subsystem of iSFV_1184, a genome-scale metabolic model of Shigella flexneri 5 str. 8401: 5 reactions and 6 genes.

- O-Acetyl-L-serine + Thiosulfate => Acetate + S-Sulfo-L-cysteine in the cytosol. O-acetyl-L-serine sulfhydrylase (EC 2.5.1.47), encoded by cysM [SFV_2474]. Rhea 30891, 30893; KEGG R03132; MetaNetX MNXR95415.
- 2-Hydroxyhepta-2-4-dienedioate <=> 2-Oxohept-3-ene-1,7-dioate in the cytosol. 2-hydroxyhepta-2,4-diene-1,7-dioate isomerase, encoded by hpaG [SFV_4384]. MetaNetX MNXR143163.
- 2 Reduced glutathione + Hydrogen peroxide => Oxidized glutathione + 2 H2O in the cytosol. Glutathione peridoxase (EC 1.11.1.9), encoded by btuE [SFV_1513]. Rhea 16833, 16836; KEGG R00274; MetaNetX MNXR100446.
- Agmatine [periplasm] + Putrescine [cytosol] <=> Agmatine [cytosol] + Putrescine [periplasm]. Agmatine/putrescine antiporter (periplasm), encoded by pheP [SFV_0516]. MetaNetX MNXR95553.
- 2 GTP => Cyclic diguanosine monophosphate + 2 Diphosphate in the cytosol. Diguanylate cyclase, encoded by ydeZ [SFV_1570] or ydeY [SFV_1569]. MetaNetX MNXR97353.

Genes: cysM, hpaG, btuE, pheP, ydeZ, ydeY

Subsystem: Exchange